antirepressor for MexR
KEGG ortholog K18150
Symbol: armR

[Pathways]
beta-Lactam resistance (map01501)

[Genes in model organisms]
Pseudomonas aeruginosa PAO1: armR

[References]
Daigle DM et al. Protein modulator of multidrug efflux gene expression in Pseudomonas aeruginosa. J Bacteriol 189:5441-51 (2007) PMID:17545281
